Possible Homo sapiens genes, matched automatically to the figure's text: SDS, RPL5, RPL11, RPL35A, GAR1, NHP2, RPS26, NOP10, DKC1, RPS10, TERC, TERT, RPS7, RPS24, RPS17, PINX1, FANCF, FANCA, FANCG, FANCB, FANCC, FANCL, FANCE, FANCM, TPP1, TINF2, POT1, ATM, ATR, RAD51, TERF1, TERF2, TERF2IP, FANCI, FANCD2

Caption: Interconnected pathways that cause bone marrow failure. Genes known to be mutated in three different pathways that lead to bone marrow failure are highlighted. Genes mutated in the telomere maintenance pathway are circled in red. Interactions are as defined in Entrez Gene at http://www.ncbi.nlm.nih.gov/. Gene names for those mutated as well as for several key interconnecting proteins are as follows: RP ribosomal protein; FANC, Fanconi anemia complementation group; DKC1, dyskeratosis congenita 1, dyskerin; NOP10, nucleolar protein 10 homolog; NHP2, non-histone ribonucleoprotein 2 homolog; GAR1, glycine and arginine rich ribonucleoprotein 1 homolog; TERF1, telomeric repeat binding factor 1; TERF2, telomeric repeat binding factor 2; TINF2, TERF1-interacting nuclear factor 2; TERF2IP, TERF2 interacting protein (RAP1); POT1 protection of telomeres 1 homolog; TPP1, TIN2 interacting protein 1 (= ACD, adrenocortical dysplasia homolog); PINX1, PIN2 (=TERF1) interacting protein; ATM, ataxia telangiectasia mutated; M/R/N = MRE11/RAD50/NBS1, meiotic recombination 11 homolog A/radiation resistance 50 homolog/Nijmegen breakage syndrome 1; ATR, ataxia telangiectasia and Rad3 related (Seckel syndrome); BRCA1, breast cancer 1. BRIP1, BRCA1 interacting protein C-terminal helicase 1; PALB2, partner and localizer of BRCA2 (modified from reference ).
Paper: Inherited bone marrow failure syndromes. Inderjeet Dokal, et al. Haematologica. 2010 Aug;95(8):1236-1240. PMC2913069, F1
Pathway figure: Interconnected pathways that cause bone marrow failure
